iECDH1ME8569_1439: Anaplerotic Reactions
Organism: Escherichia coli DH1
8 reactions and 10 genes.
The model file names no subsystems; reactions are grouped by the subsystem or pathway that their identifiers have in BiGG, VMH, KEGG or MetaCyc, so a group may be only a fragment of its pathway.

reaction | equation | compartment | EC | gene rule | PMID
ICL: Isocitrate lyase | Isocitrate => Glyoxylate + Succinate | cytosol | 4.1.3.1 | aceA | -
MALS: Malate synthase | Acetyl-CoA + Glyoxylate + H2O => CoA + H+ + L-Malate | cytosol | 2.3.3.9 | aceB or glcB | -
ME1: Malic enzyme (NAD) | L-Malate + NAD+ => CO2 + NADH + Pyruvate | cytosol | 1.1.1.38, 1.1.1.39 | maeA | -
ME2: Malic enzyme (NADP) | L-Malate + NADP+ => CO2 + NADPH + Pyruvate | cytosol | 1.1.1.40 | maeB | -
PPA: Inorganic diphosphatase | H2O + Diphosphate => H+ + 2 Phosphate | cytosol | 3.6.1.1 | surE or ppa or ppx | -
PPA2: Inorganic triphosphatase | H2O + Inorganic triphosphate => H+ + Phosphate + Diphosphate | cytosol | 3.6.1.25 | ppx or surE | -
PPC: Phosphoenolpyruvate carboxylase | CO2 + H2O + Phosphoenolpyruvate => H+ + Oxaloacetate + Phosphate | cytosol | 4.1.1.31 | ppc | -
PPCK: Phosphoenolpyruvate carboxykinase | ATP + Oxaloacetate => ADP + CO2 + Phosphoenolpyruvate | cytosol | 4.1.1.49 | pck | -

Genes: aceA, aceB, glcB, maeA, maeB, ppc, pck, surE, ppa, ppx